Organism: Homo sapiens

Regulation collected from pathway and interaction resources:
TNFSF14 (Tumor necrosis factor ligand superfamily member 14) activates [this gene product] [CellCall, CellChatDB, CellPhoneDB, CellTalkDB, DLRP, EMBRACE, Fantom5, Guide2Pharma, HINT, HPMR, HPRD, ICELLNET, InnateDB, KEGG, Lit-BM-17, Ramilowski2015, SPIKE, STRING, UniProt, Wang, connectomeDB2020, iTALK, scConnect; PMID 10318773, 10799510, 9462508, 26977880, 11239407, 12571250, 9739048]
LTB (Lymphotoxin-beta) activates [this gene product] [CellPhoneDB, CellTalkDB, DLRP, EMBRACE, Fantom5, Guide2Pharma, HINT, HPMR, HPRD, InnateDB, KEGG, Ramilowski2015, SIGNOR, SPIKE, UniProt, Wang, connectomeDB2020, iTALK; PMID 7916655, 7995952, 24248355, 8171323, 792, 12387745]
LTA (Lymphotoxin-alpha) activates [this gene product] [CellTalkDB, DIP, DLRP, EMBRACE, Fantom5, Guide2Pharma, HPRD, KEGG, Ramilowski2015, SIGNOR, Wang, connectomeDB2020, iTALK; PMID 8171323, 7995952]
LTA+LTB complex acts on [this gene product] [CellChatDB, ICELLNET; PMID 24248355, 11239407]
TNF (Tumor necrosis factor) acts on [this gene product] [Baccin2019, DIP, DLRP, EMBRACE, iTALK; PMID 24636534, 8171323]
AR (Androgen receptor) regulates transcription of [this gene product] [HTRIdb; PMID 20610535]
FOXO1 (Forkhead box protein O1) induces transcription of [this gene product] [TFactS; PMID 15632117]
NR3C1 (Glucocorticoid receptor) induces transcription of [this gene product] [ENCODE-proximal, ExTRI, NTNU.Curated; PMID 11399522]
WWTR1 (WW domain-containing transcription regulator protein 1) induces transcription of [this gene product] [SIGNOR, TRRUST; PMID 22470139]
hsa-miR-29a-3p targets the mRNA of [this gene product] [miRTarBase; PMID 33602223]
Binding partners, no direction known: BIRC2 [HINT, HPRD, InnateDB; PMID 12571250, 33961781]; DIABLO [HINT, HPRD, InnateDB; PMID 12571250, 33961781]; [this gene product] [HINT, HPRD, InnateDB, Lit-BM-17; PMID 10207006, 14517219, 20732415, 9371602]; TRAF3 [BioGRID, DIP, ELM, HINT, HPRD, InnateDB, IntAct, LMPID, Lit-BM-17; PMID 9122217, 14517219, 10753918, 12571250, 15743811, 20732415, 33961781, 7859281, 9162022, 9388227, 20348096, 26186194]; TRAF5 [HINT, HPRD, InnateDB; PMID 14517219, 9162022, 9511754, 8663299]

Intercellular roles and location: adhesion, cell adhesion, cell surface, cell surface ligand, extracellular, intracellular, plasma membrane, plasma membrane transmembrane, receptor, transmembrane, transmembrane predicted
SIGNOR pathways: NF-KB Non Canonical

Target: LTBR
Identifier: P36941
Protein name: Tumor necrosis factor receptor superfamily member 3